Seco-pregnanes
==============

SwissLipids class SLM:000501278.
Parent class: Pregnane derivatives
ChEBI: CHEBI:131746
Lipid structures in the class: 2